cytorhodin biosynthetic gene cluster from Streptomyces sp. SCSIO 1666 (MIBiG BGC0001568)

Organism: Streptomyces sp. SCSIO 1666 (NCBI taxon 861528)
Biosynthetic class: PKS
Locus: MF773975.1
Annotation: completeness unknown, quality questionable.

Compounds
- cytorhodin: C48H68N2O15, 912.4620 Da; class Cyclic polyketide, Aminoglycoside; SMILES CCC1(CC(C2=C(C3=C(C(=C2C1)O)C(=O)C4=C(C3=O)C=CC=C4O)O)OC5CC(C(C(O5)C)OC6CCC(C(O6)C)OC7CCC(C(O7)C)O)N(C)C)OC8CC(C(C(O8)C)O)N(C)C; bioactivity: cytotoxic at 4.0 micromolar, antibacterial at 2.0 micromolar; structure evidence: NMR [PMID 28971684]

Genes, in cluster order
- ATJ00741.1 (475 aa, - strand): ribonuclease BN
- ATJ00742.1 (91 aa, - strand): hypothetical protein
- ATJ00743.1 (200 aa, - strand): CytR4
- ATJ00744.1 (182 aa, - strand): DinB family protein
- ATJ00745.1 (761 aa, - strand): ABC transporter. predicted role: transport
- ATJ00746.1 (174 aa, - strand): glutathione peroxidase
- ATJ00747.1 (276 aa, - strand): ABC-2 type transporter. predicted role: transport
- ATJ00748.1 (328 aa, - strand): ABC transporter. predicted role: transport
- ATJ00749.1 (327 aa, - strand): dTDP-glucose 4,6-dehydratase. predicted role: biosynthetic, additional; domain order NAD_binding_4
- ATJ00750.1 (426 aa, - strand): glycosyl transferase family 28. predicted role: biosynthetic; domains MGT
- ATJ00751.1 (416 aa, - strand): cytochrome P450 like protein. predicted role: biosynthetic, additional; domains p450
- ATJ00752.1 (350 aa, - strand): polyketide synthase. predicted role: biosynthetic, additional; domain order PKS_AT
- ATJ00753.1 (344 aa, - strand): 3-oxoacyl-ACP synthase. predicted role: biosynthetic; domains ksIII
- ATJ00754.1 (414 aa, - strand): beta-ketoacyl synthase. predicted role: biosynthetic; domain order PKS_KS(Iterative-KS)
- ATJ00755.1 (422 aa, - strand): beta-ACP synthase. predicted role: biosynthetic; domain order PKS_KS(Iterative-KS)
- ATJ00756.1 (111 aa, - strand): antibiotic biosynthesis monooxygenase
- ATJ00757.1 (326 aa, - strand): ornithine cyclodeaminase. predicted role: biosynthetic, additional
- ATJ00758.1 (187 aa, - strand): PadR-like family transcriptional regulator
- ATJ00759.1 (430 aa, + strand): glycosyl transferase family 28. predicted role: biosynthetic; domains MGT
- ATJ00760.1 (208 aa, + strand): dTDP-4-dehydrorhamnose 3,5-epimerase. predicted role: biosynthetic, additional; domains dTDP_sugar_isom
- ATJ00761.1 (345 aa, + strand): NAD-dependent epimerase. predicted role: biosynthetic, additional; domains RmlD_sub_bind
- ATJ00762.1 (485 aa, + strand): NDP-hexose 2,3-dehydratase
- ATJ00763.1 (48 aa, - strand): toxin-antitoxin system antitoxin
- ATJ00764.1 (279 aa, + strand): transposase. predicted role: other
- ATJ00765.1 (369 aa, - strand): NDP-hexose aminotransferase. predicted role: biosynthetic, additional; domain order Aminotran_5
- ATJ00766.1 (242 aa, - strand): SAM-dependent methyltransferase. predicted role: biosynthetic, additional
- ATJ00767.1 (259 aa, - strand): cyclase
- ATJ00768.1 (135 aa, + strand): hydroxylacyl-CoA dehydrogenase/cyclase
- ATJ00769.1 (248 aa, + strand): C-7 ketoreductase. predicted role: biosynthetic, additional; domain order PKS_KR
- ATJ00770.1 (452 aa, - strand): aromatase. predicted role: biosynthetic, additional; domain order Polyketide_cyc2 - Polyketide_cyc2
- ATJ00771.1 (261 aa, - strand): ketoacyl reductase. predicted role: biosynthetic, additional; domain order PKS_KR
- ATJ00772.1 (433 aa, - strand): RfbH/ NDP-hexose 3,4-dehydratase. predicted role: biosynthetic, additional; domains DegT_DnrJ_EryC1, Aminotran_5
- ATJ00773.1 (439 aa, - strand): glycosyl transferase. predicted role: biosynthetic; domains MGT
- ATJ00774.1 (376 aa, - strand): cytochrome P450 like protein. predicted role: biosynthetic, additional
- ATJ00775.1 (346 aa, + strand): NDP-hexose-3-ketoreductase. predicted role: biosynthetic, additional
- ATJ00776.1 (531 aa, - strand): FAD-dependent oxidoreductase. predicted role: biosynthetic, additional; domains DAO
- ATJ00777.1 (265 aa, - strand): SAM-dependent methyltransferase. predicted role: biosynthetic, additional
- ATJ00778.1 (298 aa, - strand): alpha/beta hydrolase esterase. predicted role: biosynthetic, additional; domains PF00561, Abhydrolase_6
- ATJ00779.1 (367 aa, - strand): O-methyltransferase. predicted role: biosynthetic, additional
- ATJ00780.1 (145 aa, - strand): aklanonic acid methyl ester cyclase. predicted role: biosynthetic, additional; domains PF07366
- ATJ00781.1 (285 aa, + strand): methyltransferase. predicted role: biosynthetic, additional; domains PCMT
- ATJ00782.1 (295 aa, - strand): transcriptional regulator. predicted role: regulatory
- ATJ00783.1 (84 aa, - strand): acyl carrier protein. predicted role: biosynthetic, additional; domain order ACP
- ATJ00784.1 (291 aa, + strand): glucose-1-phosphate thythymidylyltransferase. predicted role: biosynthetic, additional; domains NTP_transf_3
- ATJ00785.1 (284 aa, - strand): aldo/keto reductase. predicted role: biosynthetic, additional
- ATJ00786.1 (536 aa, - strand): FAD-linked oxidase. predicted role: biosynthetic, additional
- CytA (ATJ00787.1; 149 aa, - strand): anthracycline 7-deglycosylase
- ATJ00788.1 (296 aa, - strand): MarR family transcriptional regulator
- ATJ00789.1 (246 aa, + strand): hypothetical protein
- ATJ00790.1 (259 aa, + strand): hypothetical protein
- ATJ00791.1 (2238 aa, - strand): hypothetical protein

Enzyme order: cytG1/L/cytG3/W -> cytG2 -> cytG2/cytG3/W => cytorhodin [PMID 28971684]

References: PMID 28971684, PMID 31840099